YNCE0016C (SGD:S000006522)
GO-CAM causal activity model. Organism: Saccharomyces cerevisiae S288C.

Annotated activities:
- YNCE0016C acts in translational elongation [curator inference: PMID 9023104]
- YNCE0016C has triplet codon-amino acid adaptor activity [match to sequence model: PMID 9023104]
Other statements:
- YNCE0016C (located in cytosol) [curator inference: PMID 9023104]